MNXR201619: reaction in the MetaNetX namespace

Reaction: 2 PMF (MNXM01) [side 1] + L-aspartyl-glycine (MNXM1365624) [side 1] = 2 PMF (MNXM01) [side 2] + L-aspartyl-glycine (MNXM1365624) [side 2]
Mass and charge balanced. Transport between compartments.
Compounds:
- PMF (MNXM01; mnx:PMF), H, charge 1, SMILES [H+]
- L-aspartyl-glycine (MNXM1365624; chebi:191203), C6H9N2O5, charge -1, SMILES [NH3+][C@@H](CC(=O)[O-])C(=O)NCC(=O)[O-]

The same reaction in each source database:
- Rhea 71683: L-aspartyl-glycine(out) + 2 H(+)(out) = L-aspartyl-glycine(in) + 2 H(+)(in)
